C-phycoerythrin alpha-cysteine-82 phycoerythrobilin lyase
Rhea reaction RHEA:68624

Enzyme classification: EC 4.4.1.39, C-phycoerythrin alpha-cysteine-82 phycoerythrobilin lyase
Equation: phycoerythrobilin-L-cysteinyl(82)-[C-phycoerythrin alpha-subunit] = apo-L-cysteinyl(82)-[C-phycoerythrin alpha-subunit] + (2R,3E)-phycoerythrobilin
Left side:
- phycoerythrobilin-L-cysteinyl(82)-[C-phycoerythrin alpha-subunit]: GENERIC:17529; reactive part S-3-[(2R)-phycoerythrobilin]-L-cysteine residue (CHEBI:85279, position 82)
Right side:
- apo-L-cysteinyl(82)-[C-phycoerythrin alpha-subunit]: GENERIC:17532; reactive part L-cysteine residue (CHEBI:29950, position 82)
- (2R,3E)-phycoerythrobilin [(3E)-phycoerythrobilin(2−)]: CHEBI:85276; formula C33H36N4O6, charge -2; SMILES C=CC1=C(C)[C@@H](Cc2[nH]c(/C=C3\N=C(/C=C4\NC(=O)[C@H](C)\C4=C/C)C(C)=C3CCC(=O)[O-])c(CCC(=O)[O-])c2C)NC1=O
Reaction SMILES (left to right): *N[C@@H](CS[C@@H](C)[C@@]1([H])/C(=C/C2=N/C(=C\C3=C(CCC(=O)[O-])C(C)=C(C[C@@]4([H])NC(=O)C(C=C)=C4C)N3)C(CCC(=O)[O-])=C2C)NC(=O)[C@@H]1C)C(*)=O>>*N[C@@H](CS)C(*)=O.[H][C@]1(CC2=C(C)C(CCC(=O)[O-])=C(/C=C3\N=C(/C=C4\NC(=O)[C@H](C)\C4=C/C)C(C)=C3CCC(=O)[O-])N2)NC(=O)C(C=C)=C1C
Status: approved, chemically balanced.
Cross-references: MetaCyc RXN-15997
Comment: The position Cys82 refers to the Microchaete diplosiphon protein. In other organisms the number can vary slightly.

Literature: PMID:21865169, PMID:31173730
